rps8a (ZFIN:ZDB-GENE-030131-8626)
Organism: Danio rerio
Type: Gene Ontology causal activity model

Annotated activities:
- rps8a acts causally upstream of or within chordate embryonic development [mutant phenotype: PMID 17183665]
- rps8a acts causally upstream of or within regulation of cell cycle [mutant phenotype: PMID 15138505]